Epsti1 mouse PMID:29217193
GO-CAM causal activity model. Organism: Mus musculus.
Gene products: Epsti1

Activities:
1. activity of Epsti1 [direct assay: PMID 29217193]
   occurs in: macrophage [PMID 29217193]
   is causally upstream of or within cellular response to type II interferon [direct assay: PMID 29217193]

2. activity of Epsti1 [direct assay: PMID 29217193]
   occurs in: macrophage [PMID 29217193]
   is causally upstream of or within cellular response to lipopolysaccharide [direct assay: PMID 29217193]

3. activity of Epsti1 [mutant phenotype: PMID 29217193]
   occurs in: peritoneal cavity [PMID 29217193]
   is causally upstream of or within homeostasis of number of cells within a tissue [mutant phenotype: PMID 29217193]

4. activity of Epsti1 [mutant phenotype: PMID 29217193]
   occurs in: M1 macrophage [PMID 29217193]
   is causally upstream of or within homeostasis of number of cells within a tissue [mutant phenotype: PMID 29217193]

5. activity of Epsti1 [direct assay: PMID 29217193]
   occurs in: macrophage [PMID 29217193]

6. activity of Epsti1 [mutant phenotype: PMID 29217193]
   is causally upstream of or within macrophage differentiation [mutant phenotype: PMID 29217193]

7. activity of Epsti1 [mutant phenotype: PMID 29217193]
   is causally upstream of or within inflammatory response [mutant phenotype: PMID 29217193]

8. activity of Epsti1 [mutant phenotype: PMID 29217193]
   is causally upstream of or within gene expression [mutant phenotype: PMID 29217193]

9. activity of Epsti1 [mutant phenotype: PMID 29217193]
   is causally upstream of or within intracellular protein localization [mutant phenotype: PMID 29217193]

10. activity of Epsti1 [mutant phenotype: PMID 29217193]
   is causally upstream of or within protein phosphorylation [mutant phenotype: PMID 29217193]

11. activity of Epsti1 [mutant phenotype: PMID 29217193]
   is causally upstream of or within macrophage activation [mutant phenotype: PMID 29217193]